2-Lysolecithin (cpd02601) in ModelSEED biochemistry

formula C9H19NO7PR, charge 0, mass 285.0; SMILES *C(=O)OCC(O)COP(=O)([O-])OCC[N+](C)(C)C

Synonyms: 1-Acyl-sn-glycero-3-phosphocholine; 1-Acyl-sn-glycerol-3-phosphocholine; 1-Acylglycerophosphocholine; 2-Lysophosphatidylcholine; alpha-Acylglycerophosphocholine

KEGG C04230

Formed in:
- 3-Lysolecithin <=> 2-Lysolecithin (rxn02391, EC 5.4.1.1)
- H2O + Lecithin <=> Carboxylic acid + 2-Lysolecithin (rxn05965, EC 3.1.1.4)
- Sterol + Lecithin <=> 2-Lysolecithin + Steryl ester (rxn06098, EC 2.3.1.43)
- Lecithin + Dolichol <=> 2-Lysolecithin + Acyldolichol (rxn06623, EC 2.3.1.83)
- H2O + Lecithin <=> Linoleate + 2-Lysolecithin (rxn07180, EC 3.1.1.4)
- H2O + Lecithin <=> 2-Lysolecithin + Linolenate (rxn07649, EC 3.1.1.4)
- H2O + Lecithin <=> Arachidonate + 2-Lysolecithin (rxn13951, EC 3.1.1.4)
- H2O + Lecithin <=> 2-Lysolecithin + Fatty acid (rxn15169, EC 3.1.1.4)
- 3beta-Hydroxysterol + Lecithin <=> 2-Lysolecithin + Steryl ester (rxn15302, EC 2.3.1.43)
Consumed in:
- H2O + 2-Lysolecithin <=> Carboxylic acid + Glycerophosphocholine (rxn01983, EC 3.1.1.5)
- 2-Lysolecithin + Acyl-CoA <=> CoA + Lecithin (rxn05968, EC 2.3.1.23)
- H2O + 2-Lysolecithin <=> Glycerophosphocholine + Fatty acid (rxn39361)